A compound

## Properties
  Formula: C21H27N3O3S
  Exact mass: 401.1773
  Mol weight: 401.52

## Pathways
  Potassium channel blocking and opening drugs (map07232)

This compound is E-4031.
KEGG compound C13776

## Cross-references
  CAS: 113558-89-7
  PubChem: 854021
  NIKKAJI: J269.503K
